# prephenate carboxy-lyase (3-[(4R)-4-hydroxycyclohexa-1,5-dien-1-yl]-2-oxopropanoate-forming)
KEGG reaction R10934

Equation
Prephenate <=> 3-[(4R)-4-Hydroxycyclohexa-1,5-dien-1-yl]-2-oxopropanoate + CO2

Compounds
- CO2 (C00011, CO2)
- Prephenate (C00254, C10H10O6)
- 3-[(4R)-4-Hydroxycyclohexa-1,5-dien-1-yl]-2-oxopropanoate (C20953, C9H10O4)

Substrate-product pairs
- Prephenate / 3-[(4R)-4-Hydroxycyclohexa-1,5-dien-1-yl]-2-oxopropanoate (RC03316)

Pathways
- Biosynthesis of various antibiotics (map00998)
- Metabolic pathways (map01100)
- Biosynthesis of secondary metabolites (map01110)

Modules
- Bacilysin biosynthesis, prephenate => bacilysin (M00787)

Enzymes
- prephenate decarboxylase (EC 4.1.1.100)

Orthologs
- prephenate decarboxylase (bacA, K19546)

Cross-references
- RHEA: 33502
